Curated chemical-gene interactions, Comparative Toxicogenomics Database
Organism: Rattus norvegicus

Interactions in context:
- [the compound co-treated with 3-(2,4-dichloro-5-methoxyphenyl)-2-sulfanyl-4(3H)-quinazolinone] inhibits the reaction [[PDGFB protein co-treated with PDGFB protein] results in increased expression of CCND1 protein] (PMID 31009640)
- the compound inhibits the reaction [[PDGFB protein co-treated with PDGFB protein] results in increased expression of CCND1 protein] (PMID 31009640)
- [the compound co-treated with 3-(2,4-dichloro-5-methoxyphenyl)-2-sulfanyl-4(3H)-quinazolinone] inhibits the reaction [[PDGFB protein co-treated with PDGFB protein] results in increased expression of DNM1L mRNA] (PMID 31009640)
- [the compound co-treated with 3-(2,4-dichloro-5-methoxyphenyl)-2-sulfanyl-4(3H)-quinazolinone] inhibits the reaction [[PDGFB protein co-treated with PDGFB protein] results in increased expression of DNM1L protein] (PMID 31009640)
- the compound inhibits the reaction [[PDGFB protein co-treated with PDGFB protein] results in increased expression of DNM1L mRNA] (PMID 31009640)
- the compound inhibits the reaction [[PDGFB protein co-treated with PDGFB protein] results in increased expression of DNM1L protein] (PMID 31009640)
- [the compound co-treated with 3-(2,4-dichloro-5-methoxyphenyl)-2-sulfanyl-4(3H)-quinazolinone] inhibits the reaction [[PDGFB protein co-treated with PDGFB protein] results in decreased expression of MFN2 mRNA] (PMID 31009640)
- [the compound co-treated with 3-(2,4-dichloro-5-methoxyphenyl)-2-sulfanyl-4(3H)-quinazolinone] inhibits the reaction [[PDGFB protein co-treated with PDGFB protein] results in decreased expression of MFN2 protein] (PMID 31009640)
- the compound inhibits the reaction [[PDGFB protein co-treated with PDGFB protein] results in decreased expression of MFN2 mRNA] (PMID 31009640)
- the compound inhibits the reaction [[PDGFB protein co-treated with PDGFB protein] results in decreased expression of MFN2 protein] (PMID 31009640)
- [the compound co-treated with 3-(2,4-dichloro-5-methoxyphenyl)-2-sulfanyl-4(3H)-quinazolinone] inhibits the reaction [[PDGFB protein co-treated with PDGFB protein] results in increased expression of PCNA protein] (PMID 31009640)
- the compound inhibits the reaction [[PDGFB protein co-treated with PDGFB protein] results in increased expression of PCNA protein] (PMID 31009640)

Effects on cell and tissue processes:
- [the compound co-treated with 3-(2,4-dichloro-5-methoxyphenyl)-2-sulfanyl-4(3H)-quinazolinone] inhibits the reaction [[PDGFB protein co-treated with PDGFB protein] affects calcium ion homeostasis], in Trachea, Myocytes, Smooth Muscle, Cells, Cultured, Intracellular Space (PMID 31009640)
- the compound inhibits the reaction [[PDGFB protein co-treated with PDGFB protein] affects calcium ion homeostasis], in Trachea, Myocytes, Smooth Muscle, Cells, Cultured, Intracellular Space (PMID 31009640)
- [the compound co-treated with 3-(2,4-dichloro-5-methoxyphenyl)-2-sulfanyl-4(3H)-quinazolinone] inhibits the reaction [[PDGFB protein co-treated with PDGFB protein] results in increased cellular metabolic process], in Trachea, Myocytes, Smooth Muscle, Cells, Cultured (PMID 31009640)
- the compound inhibits the reaction [[PDGFB protein co-treated with PDGFB protein] results in increased cellular metabolic process], in Trachea, Myocytes, Smooth Muscle, Cells, Cultured (PMID 31009640)
- [the compound co-treated with 3-(2,4-dichloro-5-methoxyphenyl)-2-sulfanyl-4(3H)-quinazolinone] inhibits the reaction [[[PDGFB protein co-treated with PDGFB protein] results in increased negative regulation of mitotic cell cycle] which results in increased G2/M transition of mitotic cell cycle], in Trachea, Myocytes, Smooth Muscle, Cells, Cultured (PMID 31009640)
- [the compound co-treated with 3-(2,4-dichloro-5-methoxyphenyl)-2-sulfanyl-4(3H)-quinazolinone] inhibits the reaction [[[PDGFB protein co-treated with PDGFB protein] results in increased negative regulation of mitotic cell cycle] which results in increased mitotic S phase], in Trachea, Myocytes, Smooth Muscle, Cells, Cultured (PMID 31009640)
- the compound inhibits the reaction [[[PDGFB protein co-treated with PDGFB protein] results in increased negative regulation of mitotic cell cycle] which results in increased mitotic S phase], in Trachea, Myocytes, Smooth Muscle, Cells, Cultured (PMID 31009640)
- [the compound co-treated with 3-(2,4-dichloro-5-methoxyphenyl)-2-sulfanyl-4(3H)-quinazolinone] inhibits the reaction [[PDGFB protein co-treated with PDGFB protein] results in increased reactive oxygen species biosynthetic process], in Trachea, Myocytes, Smooth Muscle, Cells, Cultured (PMID 31009640)
- the compound inhibits the reaction [[PDGFB protein co-treated with PDGFB protein] results in increased reactive oxygen species biosynthetic process], in Trachea, Myocytes, Smooth Muscle, Cells, Cultured (PMID 31009640)
- [the compound co-treated with 3-(2,4-dichloro-5-methoxyphenyl)-2-sulfanyl-4(3H)-quinazolinone] inhibits the reaction [[PDGFB protein co-treated with PDGFB protein] affects regulation of mitochondrial membrane potential], in Trachea, Myocytes, Smooth Muscle, Cells, Cultured, Mitochondria (PMID 31009640)
- the compound inhibits the reaction [[PDGFB protein co-treated with PDGFB protein] affects regulation of mitochondrial membrane potential], in Trachea, Myocytes, Smooth Muscle, Cells, Cultured, Mitochondria (PMID 31009640)

Compound: mabuterol (MeSH C044573)
